Reaction: 15-Demethoxy-epsilon-rhodomycin + Oxygen + 2 Glutathione <=> beta-Rhodomycin + CO2 + H2O + Glutathione disulfide
KEGG reaction R09338

Equation
15-Demethoxy-epsilon-rhodomycin + Oxygen + 2 Glutathione <=> beta-Rhodomycin + CO2 + H2O + Glutathione disulfide

Compounds
  H2O (C00001, H2O)
  Oxygen (C00007, O2)
  CO2 (C00011, CO2)
  Glutathione (C00051, C10H17N3O6S)
  Glutathione disulfide (C00127, C20H32N6O12S2)
  15-Demethoxy-epsilon-rhodomycin (C18641, C29H33NO11)
  beta-Rhodomycin (C18642, C28H33NO10)

Substrate-product pairs
  Glutathione / Glutathione disulfide (RC00011)
  15-Demethoxy-epsilon-rhodomycin / beta-Rhodomycin (RC02486)

Pathways
  Biosynthesis of type II polyketide products (map01057)
  Biosynthesis of secondary metabolites (map01110)

Orthologs
  SAM-dependent hydroxylase (rdmB, K15958)

Comment
  SAM dependent hydroxylase, rdmB
